microRNA: hsa-miR-548h-3p
Species: Homo sapiens
Database: DIANA-TarBase

Experimentally supported targets (143):
PM20D2, AGO3, NUP153, UPF1, GBP1, LAPTM4A, SEPSECS, SLC36A4, FAM117A, TRPS1, UBE2D3, CAB39, CYP1B1, TULP4, SAMD8, TNPO1, TAF8, HIF1A, ATP8A2, ABCC4, MMADHC, TLNRD1, STARD3NL, TMED7, TSEN34,
DSTYK, SYPL1, KRAS, TACC1, DCP2, GTF3C4, C5orf24, NUP58, MYB, SGMS2, NAA40, MOB1A, DYNLL2, ZNF664, PRR14L, TRAM1, TSC22D3, REL, FAM135A, SENP5, FBXO11, LCP1, ZNF367, TNFRSF10B, LATS2,
SLBP, YWHAH, GINS1, HNRNPC, HEATR1, DENND4A, DDX17, ZFP36, RELCH, SOD2, NFYA, VAMP3, STIL, BTG2, MNX1, MKNK2, MOB1B, SOX5, PRKAR1A, RMND5A, LRCH1, PPP1R9B, ZNF431, PDCD10, CLOCK,
CENPI, GOLM2, MCCC2, KIF5C, APH1A, MTF2, PLK4, ARID3A, ZFAND1, CLDND1, STK17B, SINHCAF, MATR3, RIOK3, G3BP1, LARP4B, RTL8A, HYPK, TNRC6B, IRF4, TCERG1, TGIF2, LMNB1, CDC42SE2, WDR33,
C3orf38, STX12, UFL1, CPEB2, PSIP1, PSMD11, ABHD13, LANCL1, ADD1, RRM2B, POLK, DIMT1, ARIH1, EPS8, DUSP5, ANGEL2, NIPA1, SLC35E4, MID1IP1, TMED8, MMGT1, MGAT1, MTMR2, CTDSPL2, CNOT6,
CREBRF, UBXN7, SUN1, BROX, PIK3C2A, SRP19, PBRM1, ACTG1, PPP1R2, HIPK1, RBPJ, KDELR2, MSL3, AHRR, DENND11, RBM11, MAP3K1, BPNT1
